MNXR165327: acibenzolar-S-methyl esterase

Reaction: acibenzolar (MNXM151775) + methanol (MNXM729799) = acibenzolar-S-methyl (MNXM151776) + H2O (WATER)
Mass and charge balanced.
EC numbers: 3.1.1.1 (carboxylesterase)

The same reaction in each source database:
- MetaCyc RXN18C3-61 (acibenzolar-S-methyl esterase): acibenzolar-S-methyl + H2O => acibenzolar + methanol
